# TPSAB1
Organism: Homo sapiens
Protein name: Tryptase alpha/beta-1

Receptors in cell-cell communication lists:
F2RL1 (Proteinase-activated receptor 2): listed by Cellinker (via LIANA), LIANA consensus, NicheNet v2